MNXR204372: reaction in the MetaNetX namespace

Reaction: O-adipoyl-L-carnitine [side 1] = O-adipoyl-L-carnitine [side 2]
Mass and charge balanced. Transport between compartments.
Compounds:
- O-adipoyl-L-carnitine (MNXM1363586; chebi:86507), C13H23NO6, charge 0, SMILES C[N+](C)(C)C[C@@H](CC(=O)[O-])OC(=O)CCCCC(=O)O

The same reaction in each source database:
- VMH C6DCCACT: adipoyl carnitine [peroxisome] => adipoyl carnitine [cytosol]
- VMH C6DCe: adipoyl carnitine [cytosol] => adipoyl carnitine [extracellular]
- VMH C6DCtr: adipoyl carnitine [extracellular] => adipoyl carnitine [cytosol]
